MNXR176333: UDP-galactose-dependent digalactosyldiacylglycerol synthase

Reaction: UDP (MNXM1102128) + H(+) (MNXM1) + 1-18:0-2-18:2-digalactosyldiacylglycerol (MNXM32530) = UDP-alpha-D-galactose (MNXM1104754) + 1-18:0-2-18:2-monogalactosyldiacylglycerol (MNXM32531)
Mass and charge balanced.
EC numbers: 2.4.1.241 (digalactosyldiacylglycerol synthase)

The same reaction in each source database:
- ModelSEED rxn22697 (UDP-galactose-dependent digalactosyldiacylglycerol synthase; DGD1; DGD2; DGDG synthase (ambiguous); RXN-1225.c.metaexp.CPD-8307_CPD-8315; UDP-galactose-dependent DGDG synthase; UDP-galactose:3-(beta-D-galactosyl)-1,2-diacyl-sn-glycerol 6-alpha-galactosyltransferase; UDP-galactose:MGDG galactosyltransferase; digalactosyldiacylglycerol synthase): UDP-galactose + 1-18:0-2-18:2-monogalactosyldiacylglycerol = UDP + 1-18:0-2-18:2-digalactosyldiacylglycerol
- ModelSEED rxn37139 (UDP-galactose-dependent digalactosyldiacylglycerol synthase; DGD1; DGD2; DGDG synthase (ambiguous); RXN-1225.d.metaexp.CPD-8307_CPD-8315; UDP-galactose-dependent DGDG synthase; UDP-galactose:3-(beta-D-galactosyl)-1,2-diacyl-sn-glycerol 6-alpha-galactosyltransferase; UDP-galactose:MGDG galactosyltransferase; digalactosyldiacylglycerol synthase): UDP-galactose + 1-18:0-2-18:2-monogalactosyldiacylglycerol = UDP + 1-18:0-2-18:2-digalactosyldiacylglycerol
